Tnf: innate immunity interactions
Curated in InnateDB. Organism: Mus musculus.

- Atf3 physically associates with the Tnf promoter (physical association; Tnf DNA). chromatin immunoprecipitation assay, macrophage, ascites, PMID 24951825
- Egr1 physically associates with Tnf promoter (physical association; Tnf DNA). chromatin immunoprecipitation assay, mast cell, bone marrow cell, PMID 21841136
- Hnrnpa0 physically associates with Tnf mRNA (physical association; Tnf DNA). coimmunoprecipitation, macrophage, PMID 12456657
- Nfat5 transcriptionally up-regulates Tnf (transcriptional regulation; Tnf DNA). chromatin immunoprecipitation assay, PMID 20685965
- Parp1 physically associates with Tnf promoter (physical association; Tnf DNA). chromatin immunoprecipitation assay, microglial cell, brain, PMID 25161822
- Rel physically associates with Tnf promoter (physical association; Tnf DNA). chromatin immunoprecipitation assay, dendritic cell, bone marrow, PMID 23075496
- Rela (p65) physically associates with Tnf gene (physical association; Tnf DNA). chromatin immunoprecipitation assay, macrophage, peritoneal macrophage, PMID 23857586
- Rela physically associates with Tnf promoter (physical association; Tnf DNA). chromatin immunoprecipitation assay, mast cell, liver, PMID 18772140
- Rela physically associates with Tnf promoter (physical association; Tnf DNA). chromatin immunoprecipitation assay, microglial cell, brain, PMID 25161822
- Rela transcriptionally up-regulates Tnf (transcriptional regulation; Tnf DNA). chromatin immunoprecipitation assay, PMID 20685965
- Zfp64 physically associates with the Tnf gene (physical association; Tnf DNA). chromatin immunoprecipitation assay, macrophage, peritoneal macrophage, PMID 23857586